Pathway: S-adenosyl-L-methionine biosynthesis
Organism: Burkholderia pseudomallei (strain 1106a)

Class: Amino-acid biosynthesis

Sub-pathway: S-adenosyl-L-methionine from L-methionine
Step 1 of 1: S-adenosylmethionine synthase, gene metK (BURPS1106A_0211), UniProt A3NQ73, EC 2.5.1.6
  L-methionine + ATP + H2O = S-adenosyl-L-methionine + phosphate + diphosphate [RHEA:21080]
  Cofactors: Mg(2+), K(+)
  Location: Cytoplasm
  Function: Catalyzes the formation of S-adenosylmethionine (AdoMet) from methionine and ATP. The overall synthetic reaction is composed of two sequential steps, AdoMet formation and the subsequent tripolyphosphate hydrolysis which occurs prior to release of AdoMet from the enzyme.
  Evidence for the pathway: by sequence model
